# Myofiber: Calcium-mediated fusion
Organism: Homo sapiens
SIGNOR pathway: SIGNOR-MCMF

Myoblast fusion is strictly dependent on calcium signaling. The intracellular increase of calcium leads to the activation of the Ser/Thr phosphatase calcineurin which dephosphorylates NFATc2, enabling its nuclear import. In the nucleus, NFATc2 promotes myoblast fusion by regulating IL4 and myoferlin production.

Causal relations, from stimulus to outcome:
- calcium(2+) (small molecule) up-regulates the activity of Calcineurin (complex) by chemical activation.
  Evidence (PMID 21880741; Homo sapiens): Except for nfat5, nfatc1c4 are activated upon a rise in intracellular ca2+, which stimulates the serine/threonine phosphatase activity of calcineurin the ca2+-calcineurin signal is the most important signal for regulating nfat activation, but the signal that leads to ca2+ influx during neural tube differentiation is still unclear.
- calcium(2+) (small molecule) up-regulates Calcineurin (complex) by chemical activation.
  Evidence (PMID 22944199; Homo sapiens): Non-canonical Wnt/Ca2+ pathway has also been implicated in multiple functions including cell adhesion and cell movements during gastrulation. In this signaling cascade, binding of Wnt to the Fzd receptor leads to the release of intracellular Ca2+, a process which is mediated through heterotrimeric G proteins, PLC (phospholipase C) and CamKII (calcium-calmodulin-dependent kinae II) as well as PKC (protein kinase C). The increased intracellular Ca2+ concentration also activates the calcineurin phosphatase, leading to activation of the transcription factor NFAT (nuclear factor of activated T cell).
- calcium(2+) (small molecule) up-regulates the activity of CAMK2D by chemical activation.
  Evidence (PMID 19725819; Homo sapiens): Upon binding of the Ca2+/calmodulin complex to the binding domain of CaMKII, it is activated via autophosphorylation, then remaining active independent of of Ca2+ levels.
- CAMK2D (Calcium/calmodulin-dependent protein kinase type II subunit delta) up-regulates CAMK2D by phosphorylation.
  Evidence (PMID 19725819; Homo sapiens): Upon binding of the Ca2+/calmodulin complex to the binding domain of CaMKII, it is activated via autophosphorylation, then remaining active independent of of Ca2+ levels.
- CAMK2D up-regulates Myoblast_fusion (phenotype) (indirect).
  Evidence (PMID 19725819; Homo sapiens): In the cytoplasm where the activated CaMKII localises it induces signalling pathways that are mainly involved in mitochondrial biogenesis and expression of contractile protein
- CAMK2D up-regulates MEF2A (indirect).
  Evidence (PMID 19725819; Homo sapiens): In response toincreases in intracellular Ca2+ levels, activated CaMKII translocates into the nucleus where it phosphorylates and deactivates HDAC4 which, as a result, dissociates from theDNA-binding domain of MEF2. This dissociation allows MEF2 to bind to its DNA-binding domain to activate transcription of the MEF2-dependent target gene products MyoD and myogenin
- Calcineurin (complex: PPP3R1, PPP3CA) up-regulates the activity of NFATC2 by dephosphorylation at Ser276 (PQRSRSPsPQPSSHV), Ser177 (ASSGSSAsFISDTFS), Ser168 (YREPLCLsPASSGSS), Ser213 (QNIPAHYsPRTSPIM), Ser326 (PPKMWKTsPDPSPVS), Ser221 (PRTSPIMsPRTSLAE), Ser217 (AHYSPRTsPIMSPRT), Ser280 (RSPSPQPsSHVAPQD), Ser172 (LCLSPASsGSSASFI), Ser175 (SPASSGSsASFISDT), Ser180 (GSSASFIsDTFSPYT), Ser174 (LSPASSGsSASFISD), Ser274 (ASPQRSRsPSPQPSS), Ser171 (PLCLSPAsSGSSASF), Ser268 (VALPPGAsPQRSRSP).
  Evidence (PMID 11030334; Homo sapiens, HeLa cell): NFAT1 is phosphorylated on fourteen conserved phosphoserine residues in its regulatory domain, thirteen of which are dephosphorylated upon stimulation. Dephosphorylation of all thirteen residues is required to mask a nuclear export signal (NES), cause full exposure of a nuclear localization signal (NLS), and promote transcriptional activity
  Evidence (PMID 21880741; Homo sapiens): Calcineurin directly dephosphorylates nfat resulting in the nuclear import of nfat.
- Calcineurin (complex) up-regulates NFATC2 by dephosphorylation.
  Evidence (PMID 18676376; Homo sapiens): Calcineurin dephosphorylates members of the nuclear factor of activated T cells (NFAT)2 transcription factor family, allowing NFAT to translocate to the nucleus where it cooperates with other transcription factors to induce transcription of target genes.
  Evidence (PMID 21880741; Homo sapiens): Calcineurin directly dephosphorylates nfat resulting in the nuclear import of nfat.
- Calcineurin (complex) up-regulates NFATC2 by relocalization.
  Evidence (PMID 11062529; Homo sapiens, skeletal muscle): The ca2+ dependent phosphatase calcineurin induces cardiac and skeletal muscle hypertrophy by a process that involves nf-at nuclear translocation, and activation of mef2c.
- MEF2A (Myocyte-specific enhancer factor 2A) up-regulates Myoblast_fusion (phenotype) (indirect).
  Evidence (PMID 19725819; Homo sapiens): In response to increases in intracellular Ca2+ levels, activated CaMKII translocates into the nucleus where it phosphorylates and deactivates HDAC4 which, as a result, dissociates from theDNA-binding domain of MEF2. This dissociation allows MEF2 to bind to its DNA-binding domain to activate transcription of the MEF2-dependent target gene products MyoD and myogenin
- NFATC2 (Nuclear factor of activated T-cells, cytoplasmic 2) up-regulates MEF2A by binding.
  Evidence (PMID 11796223; Homo sapiens): Upon dephosphorylation by calcineurin, nfatc2, also referred to as nfatp/nfat1, translocates to the nucleus where it directly associates with mef2a and -d. Nfatc2 stimulates mef2-dependent transcription by facilitating recruitment of the p300 coactivator to mef2-response elements.
- NFATC2 up-regulates MYOF by transcriptional regulation (indirect).
  Evidence (PMID 23612709; Homo sapiens): Activated NFATc2 stimulates myoblast fusion through the increased production of IL-4 and myoferlin
- NFATC2 increases the expression of MYOF by transcriptional regulation (indirect).
  Evidence (PMID 23612709; Homo sapiens, skeletal muscle): Activated NFATc2 stimulates myoblast fusion through the increased production of IL-4 and myoferlin
- NFATC2 increases the expression of IL4 by transcriptional regulation (indirect).
  Evidence (PMID 11956291; Homo sapiens, T-lymphocyte): IRF4 synergizes with NFATc2 and the IL-4-inducing transcription factor, c-maf, to augment IL-4 promoter activity as well as to elicit significant levels of endogenous IL-4 production
- NFATC2 up-regulates IL4 by transcriptional regulation (indirect).
  Evidence (PMID 23612709; Homo sapiens): Activated NFATc2 stimulates myoblast fusion through the increased production of IL-4 and myoferlin
- IL4 (Interleukin-4) up-regulates Myoblast_fusion (phenotype) (indirect).
  Evidence (PMID 12757709; Mus musculus): These data demonstrate that following myotube formation, myotubes recruit myoblast fusion by secretion of IL-4, leading to muscle growth
- MYOF (Myoferlin) up-regulates Myoblast_fusion (phenotype) (indirect).
  Evidence (PMID 23612709; Homo sapiens): Activated NFATc2 stimulates myoblast fusion through the increased production of IL-4 and myoferlin
  Evidence (PMID 16280346; Mus musculus): These data support a role for myoferlin in the maturation of myotubes and the formation of large myotubes that arise from the fusion of myoblasts to multinucleate myotubes

Genes: CAMK2D, IL4, MEF2A, MYOF, NFATC2, PPP3CA, PPP3R1